methanogenesis from acetate (MetaCyc pathway; reactions matched in BKMS-react)

- anaerobic carbon-monoxide dehydrogenase (EC 1.2.7.4): CO + H2O + 2 oxidized ferredoxin = CO2 + 2 reduced ferredoxin + 2 H+
   note: natural substrates, generic, protein
   ids: KEGG R07157; MetaCyc 1.2.7.4-RXN; BRENDA BR36793
- phosphate butyryltransferase (EC 2.3.1.19) [Bacillus subtilis subsp. subtilis str. 168 yqiS]; phosphate propanoyltransferase (EC 2.3.1.222); phosphate acetyltransferase (EC 2.3.1.8) [Escherichia coli K-12 eutD, pta; Bacillus subtilis subsp. subtilis str. 168 pta]: acetyl-CoA + phosphate = CoA + acetyl phosphate
   note: natural substrates
   ids: KEGG R00230; MetaCyc PHOSACETYLTRANS-RXN; SABIO-RK 72; BRENDA BR44082
- CO-methylating acetyl-CoA synthase (EC 2.3.1.169): acetyl-CoA + a [Co(I) corrinoid Fe-S protein] = CO + CoA + a [methyl-Co(III) corrinoid Fe-S protein]
   note: natural substrates, protein
   ids: MetaCyc ACETYLSYNCLTH-RXN; BRENDA BR48047
- acetate kinase (EC 2.7.2.1) [Escherichia coli K-12 ackA, eutP, eutQ; Bacillus subtilis subsp. subtilis str. 168 ackA]; propionate kinase (EC 2.7.2.15) [Escherichia coli K-12 tdcD]; carbamate kinase (EC 2.7.2.2) [Escherichia coli K-12 allK]; phosphoribosylglycinamide formyltransferase 1 (EC 2.1.2.2) [Homo sapiens GART; Mus musculus Gart; Saccharomyces cerevisiae S288C ADE8; Escherichia coli K-12 purN; Arabidopsis thaliana PUR3; Bacillus subtilis subsp. subtilis str. 168 purN]: ATP + acetate = ADP + acetyl phosphate
   note: natural substrates
   ids: KEGG R00315; MetaCyc ACETATEKIN-RXN; SABIO-RK 71; BRENDA BR47820
- 5-methyltetrahydrosarcinapterin:corrinoid/iron-sulfur protein Co-methyltransferase (EC 2.1.1.245): a [methyl-Co(III) corrinoid Fe-S protein] + tetrahydrosarcinapterin = a [Co(I) corrinoid Fe-S protein] + 5-methyltetrahydrosarcinapterin
   note: natural substrates, protein
   ids: MetaCyc RXN-12908; BRENDA BR50039
- tetrahydromethanopterin S-methyltransferase (EC 2.1.1.86);  (EC 2.1.1): 5-methyl-5,6,7,8-tetrahydrosarcinapterin + coenzyme M = 5,6,7,8-tetrahydrosarcinapterin + methyl-coenzyme M
   note: natural substrates
   ids: MetaCyc MTRMBARK-RXN; BRENDA BS432630
Gene names in square brackets are Swiss-Prot proteins with that EC number.